Organisms with evidence: Thauera aromatica, Aromatoleum evansii, Allostigmatella aurantiaca Sg a15, Pseudomonas aeruginosa PAO1
Source: MetaCyc
The source copy stores no step order; order and directions below are inferred from shared metabolites.

Reactions in order:
1. anthranilate + coenzyme A + ATP => anthraniloyl-CoA + AMP + diphosphate (EC 6.2.1.32)
   enzyme: aminobenzoate-CoA ligase, gene not recorded (protein anaerobic aminobenzoate-CoA ligase)
   enzyme: 2-aminobenzoate-CoA ligase [Thauera aromatica], encoded by bcla (Q8GQN9)
   enzyme: aminobenzoate-CoA ligase [Azoarcus evansii], encoded by bzda (Q8VUF1)
   enzyme: 2-aminobenzoate-CoA ligase [Azoarcus evansii], encoded by abmG1 (Q93FC0), abmG2 (Q93FB2)
   enzyme: anthranilate-CoA ligase [Allostigmatella aurantiaca Sg a15], encoded by auaEII (F3Y661); cofactors: Mg2+
   enzyme: anthranilate-CoA ligase, encoded by rauF (S6BVH5)
   enzyme: anthranilate-coenzyme A ligase [Pseudomonas aeruginosa], encoded by pqsA (PA0996)
2. anthraniloyl-CoA + 2 malonyl-CoA + 2 H+ => 2-methyl-4-hydroxyquinoline + 3 coenzyme A + 3 CO2 (EC 2.3.1.-)
   enzyme: 4-hydroxy-2-methylquinoline synthase [Allostigmatella aurantiaca Sg a15], encoded by auaE (A4F5C4) + auaD (A4F5C3) + auaC (A4F5C2) + auaB (A4F5C1)
   enzyme: 4-hydroxy-2-methylquinoline synthase, encoded by rauE (S6B1Y7) + rauD (S6ANZ6) + rauC (S6B6L9)
3. (2E,6E)-farnesyl diphosphate + 2-methyl-4-hydroxyquinoline => aurachin D + diphosphate (EC 2.5.1.-)
   enzyme: 2-methyl-4-hydroxy-quinoline farnesyltransferase, encoded by rauB (S6AU36)
   enzyme: 2-methyl-4-hydroxyquinoline farnesyltransferase [Allostigmatella aurantiaca Sg a15], encoded by auaA (A4F5C0); cofactors: Mg2+; located in membrane
4. aurachin D + oxygen + NADPH + H+ => aurachin C + H2O + NADP+ (EC 1.14.13.-)
   enzyme: aurachin D N-monooxygenase [Allostigmatella aurantiaca Sg a15], encoded by auaF (F3Y662); cofactors: a Rieske [2Fe-2S] iron-sulfur cluster
5. aurachin C + oxygen + NAD(P)H + H+ => aurachin C epoxide + NAD(P)+ + H2O
   enzyme: aurachin C monooxygenase/isomerase [Allostigmatella aurantiaca Sg a15], encoded by auaG (H1ZZA4)
6. aurachin C epoxide => 4-hydroxy-2-methyl-4-[(2E,6E)-3,7,11-trimethyldodeca-2,6,10-trien-1-yl]quinolin-3(4H)-one 1-oxide (spontaneous)
   enzyme: Aurachin C monooxygenase/isomerase [Allostigmatella aurantiaca Sg a15], encoded by auaG (H1ZZA4)
7. 4-hydroxy-2-methyl-4-[(2E,6E)-3,7,11-trimethyldodeca-2,6,10-trien-1-yl]quinolin-3(4H)-one 1-oxide => 4-hydroxy-2-methyl-3-oxo-4-farnesyl-3,4-dihydroquinoline-1-oxide
   enzyme: aurachin C monooxygenase/isomerase [Allostigmatella aurantiaca Sg a15], encoded by auaG (H1ZZA4)
8. 4-hydroxy-2-methyl-3-oxo-4-farnesyl-3,4-dihydroquinoline-1-oxide + NAD(P)H + H+ => 3,4-dihydroxy-2-methyl-4-farnesyl-3H-quinolin-1-ium-1-olate + NAD(P)+
   enzyme: 4-hydroxy-2-methyl-3-oxo-4-farnesyl-3,4-dihydroquinoline-1-oxide 3-reductase [Allostigmatella aurantiaca Sg a15], encoded by auaH (H1ZZB0)
9. 3,4-dihydroxy-2-methyl-4-farnesyl-3H-quinolin-1-ium-1-olate => aurachin B + H2O (spontaneous)
   enzyme: 4-hydroxy-2-methyl-3-oxo-4-farnesyl-3,4-dihydroquinoline-1-oxide ketoreductase [Allostigmatella aurantiaca Sg a15], encoded by auaH (H1ZZB0)
10. aurachin B + oxygen + NAD(P)H + H+ => aurachin B epoxide + NAD(P)+ + H2O (EC 1.14.13.-)
   enzyme: aurachin B monooxygenase [Allostigmatella aurantiaca Sg a15], encoded by auaJ (H1ZZB2); cofactors: FAD
11. aurachin B epoxide => aurachin A
   enzyme: aurichin B epoxide hydrolase [Allostigmatella aurantiaca Sg a15], encoded by auaI (H1ZZB1)

Genes (21): bcla, bzda, abmG1, auaEII, abmG2, rauF, pqsA, auaE, auaD, auaC, auaB, rauE, rauD, rauC, rauB, auaA, auaF, auaG, auaH, auaJ, auaI

Pathway name: aurachin A, B, C and D biosynthesis

Identifier: PWY-7407
Pathway class: Aurachin Biosynthesis
Expected taxonomic range: Bacteria
